Drug: Larotrectinib (USAN/INN)
KEGG drug D11137

## Properties
  Formula: C21H22F2N6O2
  Exact mass: 428.1772
  Mol weight: 428.43

## Efficacy
  Antineoplastic, Tropomyosin receptor kinase inhibitor

## Targets
  NTRK

## Pathways of the targets
  Neurotrophin signaling pathway (hsa04722)
  Pathways in cancer (hsa05200)

## Metabolism
  Enzyme: CYP3A

## Class
  Antineoplastic
  DG01918  Tyrosine kinase inhibitor
  Metabolizing enzyme substrate
  DG01633  CYP3A/CYP3A4 substrate

## Classification
  Anatomical Therapeutic Chemical (ATC) classification > L ANTINEOPLASTIC AND IMMUNOMODULATING AGENTS > L01 ANTINEOPLASTIC AGENTS > L01E PROTEIN KINASE INHIBITORS > L01EX Other protein kinase inhibitors > L01EX12 Larotrectinib
  Drug groups > Antineoplastic > DG01918  Tyrosine kinase inhibitor > DG02923  Larotrectinib
  Drug groups > Metabolizing enzyme substrate > DG01633  CYP3A/CYP3A4 substrate > DG02923  Larotrectinib
  Target-based classification of drugs > Protein kinases > Receptor tyrosine kinases (RTK) > TRK family > NTRK
  Drug metabolizing enzymes and transporters [br08309.html] > Drug metabolizing enzymes

## Comment
  Treatment of TRK positive tumors
  ATC code: L01EX12
  Chemical structure group: DG02923
  Product (DG02923): D11138<JP/US>

## Cross-references
  CAS: 1223403-58-4
  PubChem: 376219061
